The IL-4 and IL-13 receptor signaling pathways
Untangling the Complex Web of IL-4– and IL-13–Mediated Signaling Pathways. Marsha Wills-Karp, et al. Sci Signal. 2008;1(51):pe55-pe55. PMC4446705, F1

Schematic representation of the IL-4 and IL-13 receptor signaling pathways. Both IL-4 and IL-13 signal predominantly or entirely through the IL-4Rα polypeptide, which is a component of two IL-4Rs: the type I receptor, composed of IL-4Rα and γc, and the type II receptor, composed of IL-4Rα and IL-13Rα1. IL-4 signals through both IL-4Rs, whereas IL-13 signals only through the type II IL-4R. IL-13 also binds to the IL-13Rα2 chain, which does not contain a transmembrane signaling domain and is thought to act as a decoy receptor. The binding of IL-4 and IL-13 to their respective partners results in receptor dimerization of either the type I or the type II receptor complexes, which activates the JAKs associated with the cytoplasmic tails of the receptors. Type I receptors activate JAK1 and JAK3, whereas type II receptors activate JAK1, JAK2, and Tyk2. Tyrosine residues in the IL-4Rα chain become phosphorylated and act as docking sites for signaling molecules. The first tyrosine residue interacts with protein-binding domains (PTBs) such as IRS proteins. Phosphorylated IRS binds to the p85 subunit of PI3K and to the adaptor protein growth factor receptor-bound protein 2 (Grb2). This pathway is linked to the proliferation of TH2 cells and the induction of genes associated with alternatively activated macrophages in response to IL-4. The second through fourth tyrosines of IL-4Rα interact with the SH2 domain of STAT6. Phosphorylated STAT6 dimerizes, migrates to the nucleus, and binds to the promoters of IL-4– and IL-13–responsive genes such as those associated with IgE class switching. STAT6 is dephosphorylated by various SH2 domain–containing phosphatases. IL-13 signaling through the type II receptor in nonhematopoietic cells may also activate STAT3 through the tyrosine residues on IL-13Rα1. Hematopoietic cells such as T and B cells express only the type I receptor, whereas cells of the myeloid lineage such as monocytes, macrophages, and fibroblasts express both type I and type II IL-4Rs. Nonhematopoietic cells such as smooth muscle cells and epithelial cells predominantly express the type II receptor. The separate functions of IL-4 and IL-13 arise from a combination of factors, including the ability of IL-4 alone to drive the proliferation of TH2 cells, IgE synthesis, and gene expression in alternatively activated macrophages through binding to its type I IL-4R. IL-13, but not IL-4, signaling through type II receptors preferentially drives the development of the pathological features of disease because of differences in the amount of IL-13 produced and the higher abundance of IL-13Rα1 as compared to that of IL-4Rα at the site of inflammation. Because the recruitment of eosinophils is not driven by the type II receptor, it is assumed that this occurs through the type I receptor, but the mechanisms involved are unknown.

Candidate Homo sapiens genes, from OCR of the figure and alias matching: IL4R, IL13RA1, IL13RA2, TYK2, JAK3, JAK1, SOCS1, GRB2, IRS1, PIAS1, ARG1, STAT3, STAT6
